Regulon: Fjoh_4822 regulon
Species: Flavobacterium johnsoniae UW101
Database: RegPrecise 3
Biological process: Metabolite transport
Regulator family: GntR/MocR
Regulator locus tag: Fjoh_4822
Regulog: Fjoh_4822 - Flavobacteria
Regulator type: Transcription factor
Size: 1 genes in 1 operons
Method: comparative genomics reconstruction; positions are relative to the first gene's start codon

Regulated operons:
Operon omp
  Site: AACCGGACCAC-(12)-AACTGGTATAC-(4)-TTAGTACGGCA at -81 (score 13.2)
  omp (Fjoh_4821): TonB-dependent receptor domain protein, putative outer membrane transporter
